MNXR161744: Phospholipid: diacylglycerol acyltransferase (14:0/16:1(9Z)/16:0)

Reaction: 1,2-Diacyl-sn-glycerol(14:0/16:1(9Z)) + Phosphatidylcholine(18:1(9Z)/16:0) = 1-18:1(9Z)-2-lysophosphatidylcholine + Triacylglycerol (14:0/16:1(9Z)/16:0)
Not balanced or not checked.
Compounds:
- 1,2-Diacyl-sn-glycerol(14:0/16:1(9Z)) (MNXM1091499; biggM:12dgr1401619Z)
- Phosphatidylcholine(18:1(9Z)/16:0) (MNXM1093763; biggM:pc1819Z160)
- 1-18:1(9Z)-2-lysophosphatidylcholine (MNXM1091652; biggM:1agpc181)
- Triacylglycerol (14:0/16:1(9Z)/16:0) (MNXM1094159; biggM:tag1401619Z160)

The same reaction in each source database:
- BiGG PLDAGAT_MYRS_HDE_PALM_PC_5_c (Phospholipid: diacylglycerol acyltransferase (14:0/16:1(9Z)/16:0)): 1-18:1(9Z)-2-lysophosphatidylcholine + Triacylglycerol (14:0/16:1(9Z)/16:0) = 1,2-Diacyl-sn-glycerol(14:0/16:1(9Z)) + Phosphatidylcholine(18:1(9Z)/16:0)
